Luteinizing hormone
KEGG compound C18183
Also called: LH; Interstitial cell stimulating hormone; ICSH

Properties
- Sequence: (A chain) Ala Pro Asp Val Gln Asp Cys Pro Glu Cys Thr Leu Gln Glu Asn Pro Phe Phe Ser Gln Pro Gly Ala Pro Ile Leu Gln Cys Met Gly Cys Cys Phe Ser Arg Ala Tyr Pro Thr Pro Leu Arg Ser Lys Lys Thr Met Leu Val Gln Lys Asn Val Thr Ser Glu Ser Thr Cys Cys Val Ala Lys Ser Tyr Asn Arg Val Thr Val Met Gly Gly Phe Lys Val Glu Asn His Thr Ala Cys His Cys Ser Thr Cys Tyr Tyr His Lys Ser (B chain) Ser Arg Glu Pro Leu Arg Pro Trp Cys His Pro Ile Asn Ala Ile Leu Ala Val Glu Lys Glu Gly Cys Pro Val Cys Ile Thr Val Asn Thr Thr Ile Cys Ala Gly Tyr Cys Pro Thr Met Met Arg Val Leu Gln Ala Val Leu Pro Pro Leu Pro Gln Val Val Cys Thr Tyr Arg Asp Val Arg Phe Glu Ser Ile Arg Leu Pro Gly Cys Pro Arg Gly Val Asp Pro Val Val Ser Phe Pro Val Ala Leu Ser Cys Arg Cys Gly Pro Cys Arg Arg Ser Thr Ser Asp Cys Gly Gly Pro Lys Asp His Pro Leu Thr Cys Asp His Pro Gln Leu Ser Gly Leu Leu Phe Leu
- Type: Peptide
- Organism: Homo sapiens

Classification
- Compounds with biological roles > Hormones and transmitters > Peptide hormones > Luteinizing hormone
- Bioactive peptides > Pituitary hormones > Anterior pituitary hormone

Cross-references
- CAS: 9002-67-9
- PubChem: 96024399
